MNXR202956: reaction in the MetaNetX namespace

Reaction: (3S)-hydroxy-3-methylglutaryl-[ACP] = 4-carboxy-3-methylbut-(2E)-enoyl-[ACP] + H2O
Not balanced or not checked.
Compounds:
- (3S)-hydroxy-3-methylglutaryl-[ACP] (MNXM1090641; rheaG:13408)
- 4-carboxy-3-methylbut-(2E)-enoyl-[ACP] (MNXM1563457; rheaG:19185)
- H2O (WATER; mnx:WATER), H2O, charge 0, SMILES [H]O[H]

The same reaction in each source database:
- Rhea 79051: (3S)-hydroxy-3-methylglutaryl-[ACP] = 4-carboxy-3-methylbut-(2E)-enoyl-[ACP] + H2O
